Reaction: Glutaryl-CoA + Electron-transferring flavoprotein <-> CO2 + Crotonoyl-CoA + Reduced electron-transferring flavoprotein (SABIO-RK)

Homo sapiens: glutaryl-CoA dehydrogenase (EC 1.3.8.6), GCDH (Q92947). Source: Pathogenic mutations in the carboxyl-terminal domain of glutaryl-CoA dehydrogenase: effects on catalytic activity and the stability of the tetramer (PMID 12948740).
  Electron-transferring flavoprotein + Glutaryl-CoA => CO2 + Crotonoyl-CoA + Reduced electron-transferring flavoprotein; rate law Michaelis-Menten; recombinant; pH 7.6, 25 °C; concentration(Electron-transferring flavoprotein) 3e-06 M, concentration(Glutaryl-CoA) 0 to 0.0003 M, kcat 6.7 ± 0.3 s^-1, Km(Glutaryl-CoA) 6.4e-06 ± 7e-07 M
  Glutaryl-CoA + Electron-transferring flavoprotein => Crotonoyl-CoA + Reduced electron-transferring flavoprotein + CO2; rate law Michaelis-Menten; recombinant; pH 7.6, 25 °C; concentration(Glutaryl-CoA) 0.0003 M, kcat 6.7 ± 0.3 s^-1, concentration(Electron-transferring flavoprotein) 0 to 3e-06 M, Km(Electron-transferring flavoprotein) 4e-07 ± 1e-07 M
  Electron-transferring flavoprotein + Glutaryl-CoA => CO2 + Reduced electron-transferring flavoprotein + Crotonoyl-CoA
  Glutaryl-CoA + Electron-transferring flavoprotein => CO2 + Crotonoyl-CoA + Reduced electron-transferring flavoprotein
  Glutaryl-CoA + Electron-transferring flavoprotein => Reduced electron-transferring flavoprotein + Crotonoyl-CoA + CO2
  Electron-transferring flavoprotein + Glutaryl-CoA => Reduced electron-transferring flavoprotein + Crotonoyl-CoA + CO2
  Electron-transferring flavoprotein + Glutaryl-CoA => Crotonoyl-CoA + Reduced electron-transferring flavoprotein + CO2
  Electron-transferring flavoprotein + Glutaryl-CoA => CO2 + Crotonoyl-CoA + Reduced electron-transferring flavoprotein
  Glutaryl-CoA + Electron-transferring flavoprotein => CO2 + Reduced electron-transferring flavoprotein + Crotonoyl-CoA
Sus scrofa: glutaryl-CoA dehydrogenase (EC 1.3.8.6).
  Glutaryl-CoA + Electron-transferring flavoprotein => Reduced electron-transferring flavoprotein + CO2 + Crotonoyl-CoA; rate law Michaelis-Menten; 25 °C; Km(Electron-transferring flavoprotein) 1.1e-06 ± 2e-07 M, concentration(Electron-transferring flavoprotein) 1e-07 to 2e-06 M, concentration(Glutaryl-CoA) 3.3e-05 M, kcat 14.33 ± 0.4167 s^-1
  Glutaryl-CoA + Electron-transferring flavoprotein => Crotonoyl-CoA + CO2 + Reduced electron-transferring flavoprotein; rate law Michaelis-Menten; 25 °C; kcat 5.45 ± 1 s^-1, concentration(Glutaryl-CoA) 1e-06 to 3.3e-05 M, concentration(Electron-transferring flavoprotein) 2e-06 M, Km(Glutaryl-CoA) 3.3e-06 ± 3e-07 M